# N2a-N2b:*-C1a:C2c-C2c
KEGG reaction class RC03389 (atom-type changes at the reaction centre, the different atoms and the matched atoms)

[Substrate-product pairs]
  Protein N(omega)-methyl-L-arginine / Protein N(omega),N(omega)'-dimethyl-L-arginine

[Reactions]
  S-Adenosyl-L-methionine + Protein N(omega)-methyl-L-arginine <=> S-Adenosyl-L-homocysteine + Protein N(omega),N(omega)'-dimethyl-L-arginine (R11218)

[Orthologs]
  type II protein arginine methyltransferase [EC:2.1.1.320] (K02516)
  type II protein arginine methyltransferase [EC:2.1.1.320] (K19737)
